Organism: Homo sapiens

Regulation collected from pathway and interaction resources:
1. Binding partners, no direction known: APP [HINT, InnateDB; PMID 21244100, 21832049]

Intercellular roles and location: intracellular

Target: TRMT2A
Identifier: Q8IZ69
Protein name: tRNA (uracil-5-)-methyltransferase homolog A